Organism: Homo sapiens

Regulation collected from pathway and interaction resources:
1. HIF1A (Hypoxia-inducible factor 1-alpha) activates [this gene product] [ACSN, Cui2007, SPIKE, Wang; PMID 11559532, 16585195, 18054315, 19136941]
2. CD47 (Leukocyte surface antigen CD47) activates [this gene product] [Cui2007, HPRD, Lit-BM-17, SPIKE, Wang; PMID 12690108, 16189514]
3. ACAA2 (3-ketoacyl-CoA thiolase, mitochondrial) inhibits [this gene product] [SPIKE; PMID 19136941]
4. ARNT+HIF1A complex acts on [this gene product] [SPIKE; PMID 12879018]
5. MYC (Myc proto-oncogene protein) activates [this gene product] [SPIKE; PMID 17093053]
6. PRKACA (cAMP-dependent protein kinase catalytic subunit alpha) acts on [this gene product] [PhosphoSite; PMID 26102349]
7. Signalling regulators without a cited paper, each activates [this gene product]: ARNT [Wang]; EGR2 [Cui2007, Wang]; ULK1 [KEGG]
8. Signalling regulators without a cited paper, each inhibits [this gene product]: TYMP [Wang]
9. HIF1A (Hypoxia-inducible factor 1-alpha) induces transcription of [this gene product] [ExTRI, GEREDB, KEGG, NTNU.Curated, PAZAR, Pavlidis2021, RegNetwork, TFactS, TFe, TRED, TRRUST, DoRothEA confidence A; PMID 10922063, 11550088, 11559532, 12879018, 17513511, 17848618, 19745228, 20332243, 20864819]
10. NFKB1 complex represses transcription of [this gene product] [ExTRI, TFactS; PMID 17082476, 19088195, 19745228, 23395931]
11. NFKB1+NFKB2 complex represses transcription of [this gene product] [ExTRI, TFactS; PMID 17082476, 19088195, 19745228, 23395931]
12. NFKB1+REL complex represses transcription of [this gene product] [ExTRI, TFactS; PMID 17082476, 19088195, 19745228, 23395931]
13. NFKB1+RELA complex represses transcription of [this gene product] [ExTRI, TFactS; PMID 17082476, 19088195, 19745228, 23395931]
14. NFKB1+RELB complex represses transcription of [this gene product] [ExTRI, TFactS; PMID 17082476, 19088195, 19745228, 23395931]
15. NFKB2 complex represses transcription of [this gene product] [ExTRI, TFactS; PMID 17082476, 19088195, 19745228, 23395931]
16. NFKB2+REL complex represses transcription of [this gene product] [ExTRI, TFactS; PMID 17082476, 19088195, 19745228, 23395931]
17. NFKB2+RELA complex represses transcription of [this gene product] [ExTRI, TFactS; PMID 17082476, 19088195, 19745228, 23395931]
18. NFKB2+RELB complex represses transcription of [this gene product] [ExTRI, TFactS; PMID 17082476, 19088195, 19745228, 23395931]
19. REL complex represses transcription of [this gene product] [ExTRI, TFactS; PMID 17082476, 19088195, 19745228, 23395931]
20. RELA complex represses transcription of [this gene product] [ExTRI, TFactS; PMID 17082476, 19088195, 19745228, 23395931]
21. RELA+RELB complex represses transcription of [this gene product] [ExTRI, TFactS; PMID 17082476, 19088195, 19745228, 23395931]
22. RELB complex represses transcription of [this gene product] [ExTRI, TFactS; PMID 17082476, 19088195, 19745228, 23395931]
23. REL+RELA complex represses transcription of [this gene product] [ExTRI, TFactS; PMID 17082476, 19088195, 19745228, 23395931]
24. REL+RELB complex represses transcription of [this gene product] [ExTRI, TFactS; PMID 17082476, 19088195, 19745228, 23395931]
25. ARNT (Aryl hydrocarbon receptor nuclear translocator) induces transcription of [this gene product] [GEREDB, PAZAR; PMID 16972789, 12879018]
26. E2F1 (Transcription factor E2F1) induces transcription of [this gene product] [ExTRI, KEGG, NTNU.Curated, TFactS, DoRothEA confidence A; PMID 18096822, 19088195]
27. EPAS1 (Endothelial PAS domain-containing protein 1) represses transcription of [this gene product] [GEREDB, PAZAR; PMID 20513003, 20061373]
28. RELA (Transcription factor p65) represses transcription of [this gene product] [ExTRI, KEGG, TFactS, DoRothEA confidence A; PMID 17082476, 19088195]
29. TP53 (Cellular tumor antigen p53) induces transcription of [this gene product] [ExTRI, NTNU.Curated; PMID 11550088, 21792176]
30. ARNT+HIF1A complex induces transcription of [this gene product] [SIGNOR; PMID 27692180]
31. EGR1 (Early growth response protein 1) represses transcription of [this gene product] [GEREDB, PAZAR, Pavlidis2021, DoRothEA confidence D; PMID 16908043]
32. ESR1 (Estrogen receptor) regulates transcription of [this gene product] [HTRIdb; PMID 18414489]
33. HES1 (Transcription factor HES-1) represses transcription of [this gene product] [Pavlidis2021; PMID 24402046]
34. NKX6-3 (Homeobox protein Nkx-6.3) induces transcription of [this gene product] [GOA; PMID 26314965]
35. NR3C1 (Glucocorticoid receptor) induces transcription of [this gene product] [ExTRI, NTNU.Curated; PMID 17110051]
36. RBPJ (Recombining binding protein suppressor of hairless) induces transcription of [this gene product] [TFactS; PMID 15979417]
37. hsa-miR-145 targets the mRNA of [this gene product] [miR2Disease, miRTarBase, ncRDeathDB; PMID 20332243, 23028672]
38. hsa-miR-145-3p targets the mRNA of [this gene product] [ncRDeathDB; PMID 23028672]
39. hsa-miR-210-3p targets the mRNA of [this gene product] [miRTarBase, ncRDeathDB; PMID 23688833]
40. hsa-miR-210-5p targets the mRNA of [this gene product] [ncRDeathDB; PMID 23688833]
41. hsa-miR-221 targets the mRNA of [this gene product] [miRTarBase; PMID 20018759]
42. hsa-miR-27a targets the mRNA of [this gene product] [miRTarBase; PMID 31923741]
43. Binding partners, no direction known: [this gene product] [HINT, HPRD, IntAct, Lit-BM-17; PMID 10381623, 10625696, 17412696, 19415897, 9396766, 16169070, 16189514, 25416956, 27107012, 32296183]; BNIP3L [HINT, HPRD, InnateDB, IntAct, Lit-BM-17, SPIKE; PMID 10381623, 30217970, 33961781, 16189514, 25416956, 19060904, 21516116, 27107012, 32296183, 26186194]; FATE1 [InnateDB, IntAct; PMID 25416956, 32296183]; FOXO6 [KEGG]; LDLRAD1 [InnateDB, IntAct; PMID 25416956, 32296183]; NCBP1 [HPRD, SPIKE; PMID 7478990, 16189514]; OPA1 [IntAct, Lit-BM-17; PMID 20436456]; PPTC7 [HINT, IntAct; PMID 27499296, 33961781, 32296183]; RBP3 [KEGG]; SETD2 [KEGG]; TMEM11 [HINT, HPRD, InnateDB, IntAct, SPIKE; PMID 33961781, 16189514, 25416956, 27107012, 32296183]

Intercellular roles and location: intracellular, transmembrane, transmembrane predicted

Target: BNIP3
Identifier: Q12983
Protein name: BCL2/adenovirus E1B 19 kDa protein-interacting protein 3